Action of the HER2 pathway and anti-HER2 targets
Application status and research progress of targeted therapy drugs for hormone receptor-positive breast cancer. Han Luo, et al. Front Med (Lausanne). 2025;12(NA). PMC11933059, F3

Mechanism of action of the HER2 pathway and anti-HER2 targets. EREs, ER exit sites; AP1, activator protein 1; SP1, transcription Specificity Protein 1
